Hipk4 (homeodomain interacting protein kinase 4)
Mus musculus, PhosphoSitePlus kinase-substrate dataset

Notation: residue and position, then seven residues on each side, with modifiable residues in lower case

Substrates (2):
- Rimbp3 (RIMS binding protein 3): S15 PLGGGRAsPKKPSsP (in vivo, human kinase); S21 AsPKKPSsPGPAAAV (in vivo, human kinase); S263 NTGVRVHsPNDLLPT (in vivo, human kinase); S347 PCEASTSsPPGLDYQ (in vivo, human kinase)
- Ndel1 (nudE neurodevelopment protein 1 like 1): S336 LGSsRPSsAPGMLPL (in vitro)
